Possible Homo sapiens genes, matched automatically to the figure's text: ACTG1, ACTA1, STAT3, ACTC1, ACTA2, FGF22, ACTG2, ACTB

Caption: Schematic representation of the formation and the regulation of intraspinal detour circuits following spinal cord injury.(A) Intraspinal detour circuit formation: Following thoracic hemisection, the hindlimb corticospinal tract sprouts collaterals into the cervical spinal cord. Those collaterals form synapses with long propriospinal neurons which in turn increase their contacts onto lumbar motoneurons thereby forming a new detour pathway that reconnects upper corticospinal projection neurons to lumbar motoneurons.(B) Effect of STAT3 overexpression on post-injury detour circuit formation (top panel) and post-injury compensatory midline sprouting fibers (bottom panel). Following thoracic hemisection and STAT3 overexpression using recombinant adeno-associated viruses (top panel), the hindlimb corticospinal tract sprouts more collaterals than in the control situation. Furthermore, following a unilateral lesion of the corticospinal tract at the level of the medulla oblongata, and STAT3 overexpression using recombinant adeno-associated viruses (bottom panel), midline crossing fibers emerge from the treated unlesioned corticospinal tract and re-innervate the denervated cervical spinal cord.(C) Perturbation of FGF22 signalling, using genetically deficient animals, decreases synapse formation and maturation during post-injury detour circuit formation. In turn this impairment in synapse formation triggers a decreased formation of detour circuits and leads to impairment functional recovery following spinal cord injury. This indicates that intact FGF22 signaling is an important requirement for efficient intraspinal axonal remodeling.
Paper: Regulation of axonal remodeling following spinal cord injury. Anne Jacobi, et al. Neural Regen Res. 2015 Oct;10(10):1555-1557. PMC4660733, Figure 1
Pathway figure: Regulation of axonal remodeling following spinal cord injury
